Amiloride hydrochloride (USP)
KEGG drug D00649
Also called: Midamor (TN)

[Properties]
Formula: C6H8ClN7O. 2H2O. HCl
Exact mass: 301.0457
Mol weight: 302.12

[Efficacy]
Diuretic, Epithelial sodium channel blocker

[Targets]
SCNN1

[Pathways of the targets]
Aldosterone-regulated sodium reabsorption (hsa04960)

[Class]
Cardiovascular agent
DG01885  Potassium-sparing diuretic

[Classification]
Anatomical Therapeutic Chemical (ATC) classification > C CARDIOVASCULAR SYSTEM > C03 DIURETICS > C03D ALDOSTERONE ANTAGONISTS AND OTHER POTASSIUM-SPARING AGENTS > C03DB Other potassium-sparing agents > C03DB01 Amiloride
USP drug classification > Cardiovascular Agents > Diuretics, Potassium-sparing > Amiloride
Drug groups > Cardiovascular agent > DG01885  Potassium-sparing diuretic > DG00275  Amiloride
Target-based classification of drugs > Ion channels > Ligand-gated ion channels > Epithelial sodium channel (SCNN) > SCNN1

[Comment]
potassium-sparing diuretic
ATC code: C03DB01
Chemical structure group: DG00275
Product (DG00275): D00649<US>
Product (mixture): D10271<US>

[Cross-references]
CAS: 17440-83-4
PubChem: 7847715
ChEBI: 2640
LigandBox: D00649
